Oncogenic STAT Transcription Factors as Targets for Cancer Therapy: Innovative Strategies and Clinical Translation
Oncogenic STAT Transcription Factors as Targets for Cancer Therapy: Innovative Strategies and Clinical Translation. Weiyuan Wang, et al. Cancers (Basel). 2024 Apr;16(7):1387. PMC11011165, F2

Strategies to inhibit STATs for cancer therapy. Several targets have been established to mediate anti-cancer effects within the STAT signaling pathway. These include inhibitors of upstream kinases, such as JAKs, SRC, and receptor tyrosine kinases; inhibitors of receptor chains like GP130 (such as atovaquone); activators of negative regulators, such as SOCS family members; degraders of STATs; and agents that interfere with recruitment of transcriptional complexes, such as pyrimethamine.
